Organism: Pseudomonas aeruginosa PAO1
Location: Unknown
Specific function: hydrolase activity, acting on ester bonds

Protein: hypothetical protein (PA3464)